PchE (cpd27833) in ModelSEED biochemistry

formula C14H26N3O8PR2S, charge 0; SMILES *[NH2+][C@@H](COP(=O)([O-])OCC(C)(C)[C@@H](O)C(=O)NCCC(=O)NCCS)C(*)=O

Synonyms: PchE NRPS; a [PchE non-ribosomal peptide synthase]

MetaCyc PchE

Formed in:
- CPD-12087 + CPD-12088 <=> H2O + H+ + CPD-12089 + PchE (rxn21412)
- CPD-12087 + Salicyl-PchE <=> H+ + PchE (rxn46592)
Consumed in:
- cysteine-AMP + PchE <=> AMP + H+ + CPD-12092 (rxn21416)
- ATP + L-Cysteine + PchE <=> PPi + AMP (rxn41374)
- ATP + SALC + PchE <=> PPi + AMP (rxn42451, EC 6.2.1.z)
- cysteine-AMP + PchE <=> AMP + H+ (rxn46457)
- salicylate-adenylate + PchE <=> AMP + H+ (rxn47190)